A compound

Reactions:
* UDP-N-acetyl-alpha-D-glucosamine + N-Acetyl-beta-D-glucosaminyl-1,6-(N-acetyl-beta-D-glucosaminyl-1,2)-alpha-D-mannosyl-R <=> UDP + this compound (R04642, EC 2.4.1.201)

The compound described above: N-Acetyl-beta-D-glucosaminyl-1,6-(N-acetyl-beta-D-glucosaminyl-1,2)-(N-acetyl-beta-D-glucosaminyl-1,4)-alpha-D-mannosyl-R
KEGG compound C04934
Also called: 2,4,6-Tris(N-acetyl-beta-D-glucosaminyl)-alpha-D-mannosyl-R
